# Lenperone (USAN)
KEGG drug D02668

Properties:
* Formula: C22H23F2NO2
* Exact mass: 371.1697
* Mol weight: 371.42

Efficacy:
* Antipsychotic

Interactions:
* Drug interaction

Class:
* Neuropsychiatric agent
* DG03200  Antipsychotic agent
* DG01940  Butyrophenone derivative

Classification:
* Drug groups > Neuropsychiatric agent > DG03200  Antipsychotic agent > DG01940  Butyrophenone derivative

Comment:
* Butyrophenone derivative

Cross-references:
* CAS: 24678-13-5
* PubChem: 17396837
* ChEBI: 230698
* LigandBox: D02668
* NIKKAJI: J19.939G
